Caption: Schematic drawing of the sensory nerve supply of kidneys and upper abdominal organs via sympathetic pathways. Solid line: major splanchnic nerve providing sensory innervation of the upper abdominal organs, including the liver via the celiac plexus. Dotted line: lesser splanchnic nerve providing sensory innervation of the renal parenchyma and ureter. Dashed line: least splanchnic nerve providing sensory innervation of the renal capsule. The perivascular nerve plexus around the renal artery forms the final common pathway to and from the kidney. ST, sympathetic trunk.
Paper: A stepwise approach for effective management of chronic pain in autosomal-dominant polycystic kidney disease. Niek F. Casteleijn, et al. Nephrol Dial Transplant. 2014 Sep;29(Suppl 4):iv142-iv153. PMC4217572, F1
Pathway figure: Schematic drawing of the sensory nerve supply of kidneys and upper abdominal organs via sympathetic pathways
